E3 ubiquitin ligase: Smurf1 (SMAD specific E3 ubiquitin protein ligase 1)
Species: Rattus norvegicus
Database: UbiBrowser, known E3 ligase substrates
Description: E3 family: HECT

Substrates (1):
- Smad7 (SMAD family member 7): SMURF1 was a target gene of miR-148a-3p, and resulted in ubiquitination and degradation of SMAD7 to decreased BCL2 expression; PMID 32871042
